Pyranoses (cpd28000) in ModelSEED biochemistry

formula C6H12O6, charge 0, mass 180.0; SMILES OCC1OC(O)C(O)C(O)C1O; InChIKey WQZGKKKJIJFFOK-UHFFFAOYSA-N

MetaCyc Pyranoses

Consumed in:
- Acceptor + Pyranoses <=> 2-Dehydropyranoses + Donor-H2 (rxn24532, EC 1.1.99.29)
- Acceptor + Pyranoses <=> 23-Didehydropyranoses + Donor-H2 (rxn24534, EC 1.1.99.29)
- Acceptor + Pyranoses <=> 3-Dehydropyranoses + Donor-H2 (rxn24535, EC 1.1.99.29)